Dorsal root ganglion neurons regulate the transcriptional and translational programs of osteoblast differentiation in a microfluidic platform
Dorsal root ganglion neurons regulate the transcriptional and translational programs of osteoblast differentiation in a microfluidic platform. Diana Isabel Silva, et al. Cell Death Dis. 2017 Dec;8(12):3209. PMC5870602, F8

DRG neurons promote the osteogenic differentiation potential of MSCs by regulating the canonical/β-catenin Wnt signaling pathway and expression of osteoblast-related genes/proteins in MSCs.

Candidate Homo sapiens genes, from OCR of the figure and alias matching: RUNX2, SP7, COL1A1, BGLAP, CTNNB1, TNFRSF11B, CCN1
Candidate Mus musculus genes, from OCR of the figure and alias matching: Runx2, Sp7, Tsp7, Col1a1, Bglap, alp, Ctnnb1, Tnfrsf11b, Ccn1
